Left side:
- inosine (inside): CHEBI:17596; formula C10H12N4O5, charge 0; SMILES OC[C@H]1O[C@@H](n2cnc3c(O)ncnc32)[C@H](O)[C@@H]1O
Right side:
- inosine (outside): CHEBI:17596; formula C10H12N4O5, charge 0; SMILES OC[C@H]1O[C@@H](n2cnc3c(O)ncnc32)[C@H](O)[C@@H]1O
Reaction SMILES (left to right): OC[C@H]1O[C@@H](N2C=NC3=C(O)N=CN=C32)[C@H](O)[C@@H]1O>>OC[C@H]1O[C@@H](N2C=NC3=C(O)N=CN=C32)[C@H](O)[C@@H]1O
Status: approved, transport across a membrane, chemically balanced.

Enzymes curated in Swiss-Prot (16 proteins, 9 organisms):
- Crithidia fasciculata: Nucleoside transporter 2 (Q9GTP4; experimental; PMID:15694482, PMID:20037157); Nucleoside transporter 1 (Q9GTP5; experimental; PMID:15694482)
- Homo sapiens (Human): SLC29A2, Equilibrative nucleoside transporter 2 (Q14542; physiological direction left-to-right and right-to-left; experimental; PMID:10722669, PMID:12527552, PMID:16214850); SLC29A1, Equilibrative nucleoside transporter 1 (Q99808; experimental; PMID:10722669, PMID:12527552, PMID:14759222, PMID:35790189); SLC29A3, Equilibrative nucleoside transporter 3 (Q9BZD2; experimental; PMID:19164483, PMID:28729424)
- Mus musculus (Mouse): Slc29a2, Equilibrative nucleoside transporter 2 (Q61672; physiological direction left-to-right and right-to-left; by similarity); Slc29a3, Equilibrative nucleoside transporter 3 (Q99P65; by similarity); Slc29a1, Equilibrative nucleoside transporter 1 (Q9JIM1; experimental; PMID:35790189)
- Plasmodium falciparum (isolate 3D7): NT1, Nucleoside transporter 1 (Q8IDM6; experimental; PMID:10744765, PMID:10861212, PMID:16751273, PMID:18639591, PMID:36977719)
- Bos taurus (Bovine): SLC29A3, Equilibrative nucleoside transporter 3 (A1A4N1; by similarity)
- Escherichia coli (strain K12): punC, Purine nucleoside transporter (P37597; curator inference; PMID:34413462)
- Plasmodium berghei (strain Anka): NT1, Nucleoside transporter 1 (A0A509AYF4; physiological direction right-to-left; by similarity)
- Plasmodium vivax (strain Salvador I): NT1, Nucleoside transporter 1 (A5K8B0; physiological direction right-to-left; by similarity)
- Rattus norvegicus (Rat): Slc29a1, Equilibrative nucleoside transporter 1 (O54698; by similarity); Slc29a2, Equilibrative nucleoside transporter 2 (O54699; physiological direction left-to-right and right-to-left; by similarity); Slc29a3, Equilibrative nucleoside transporter 3 (Q80WK7; by similarity)

Literature: PMID:19164483, PMID:10722669, PMID:10861212, PMID:18639591

These participants make up RHEA:75375: inosine(in) = inosine(out)
Cross-references: Reactome R-HSA-109527.3; Reactome R-HSA-109529.3; Reactome R-HSA-109534.4; Reactome R-HSA-109536.4; Reactome R-HSA-727749.3; Reactome R-HSA-727767.3
